MNXR204791: reaction in the MetaNetX namespace

Reaction: 2,4,7,10,13,16,19-docosaheptenoylcoa + H(+) + NADPH = NADP(+) + 3,7,10,13,16,19-Docosahexenoyl Coenzyme A
Mass and charge balanced.

The same reaction in each source database:
- VMH FAOXC227C226m: h + Nicotinamide adenine dinucleotide phosphate - reduced + 2,4,7,10,13,16,19-docosaheptenoylcoa => Nicotinamide adenine dinucleotide phosphate + 3,7,10,13,16,19-docosahexenoylcoa
